RAD52-ERCC4-ERCC1 complex

Organism: Homo sapiens

Subunits
DNA excision repair protein ERCC-1 (ERCC1, UniProt P07992). Isoform 1: Non-catalytic component of a structure-specific DNA repair endonuclease responsible for the 5'-incision during DNA repair. Responsible, in conjunction with SLX4, for the first step in the repair of interstrand cross-links (ICL). Participates in the processing of anaphase bridge-generating DNA structures, which consist in incompletely processed DNA lesions arising during S or G2 phase, and can result in cytokinesis failure. Also required for homology-directed repair (HDR) of DNA double-strand breaks, in conjunction with SLX4.
DNA repair endonuclease XPF (ERCC4, UniProt Q92889), EC 3.1.-.-. Structure-specific DNA repair endonuclease responsible for the 5-prime incision during DNA repair. Involved in homologous recombination that assists in removing interstrand cross-link
DNA repair protein RAD52 homolog (RAD52, UniProt P43351). Involved in double-stranded break repair. Plays a central role in genetic recombination and DNA repair by promoting the annealing of complementary single-stranded DNA and by stimulation of the RAD51 recombinase.